GTP-binding protein Obg (obg, PA4566)

Organism: Pseudomonas aeruginosa PAO1
Location: Cytoplasmic
General function: response to stimulus
Specific function: GTPase activity, magnesium ion binding, GTP binding

Gene Ontology:
Function: GTPase activity; magnesium ion binding; GTP binding
Process: response to stimulus